Pathway: D-alanine degradation
Organism: Aeromonas hydrophila subsp. hydrophila (strain ATCC 7966 / DSM 30187 / BCRC 13018 / CCUG 14551 / JCM 1027 / KCTC 2358 / NCIMB 9240 / NCTC 8049)

Class: Amino-acid degradation

Sub-pathway: NH(3) and pyruvate from D-alanine
Step 1 of 1: D-amino acid dehydrogenase, gene dadA (AHA_1961), UniProt A0KJP1, EC 1.4.99.-
  a D-alpha-amino acid + A + H2O = a 2-oxocarboxylate + AH2 + NH4(+) [RHEA:18125]
  Cofactors: FAD
